Pathway: IMP biosynthesis via de novo pathway
Organism: Glaesserella parasuis serovar 5 (strain SH0165) (Haemophilus parasuis)

Class: Purine metabolism

Sub-pathway: 5-amino-1-(5-phospho-D-ribosyl)imidazole from N(2)-formyl-N(1)-(5-phospho-D-ribosyl)glycinamide
Step 2 of 2: Phosphoribosylformylglycinamidine cyclo-ligase, gene purM (HAPS_0920), UniProt B8F5E6, EC 6.3.3.1
  2-formamido-N(1)-(5-O-phospho-beta-D-ribosyl)acetamidine + ATP = 5-amino-1-(5-phospho-beta-D-ribosyl)imidazole + ADP + phosphate + H(+) [RHEA:23032]
  Location: Cytoplasm
  Evidence for the pathway: by sequence model
